# Centriolar satellite
Organism: Homo sapiens
Source: HPA subcellular, main location

Members (36):
- ANKAR, C16orf96, C20orf96, C5orf58, CCDC13, CCDC14, CCP110, CEP95, CYLD, DMBT1, FRMD4B, GPR162, HOOK3, INPP1, KATNA1, KCTD4, KIF1A, KIRREL2, KLHL30, MAP1LC3A, MAP3K13, MAP4K3, MID1, MPDZ, NDRG2, POLD4, PRICKLE4, PRKCQ, PTAR1, PTPN20, RASSF7, SLC35D3, SPO16, TP53TG3E, TRPM1, ZMYM1